# EPGN
Organism: Homo sapiens
Protein name: Epigen

Receptors in cell-cell communication lists:
- EGFR (Epidermal growth factor receptor): listed by Baccin 2019 (via LIANA), CellChatDB (via LIANA), CellChatDB v2, CellPhoneDB v5, CellTalkDB, Cellinker (via LIANA), ConnectomeDB2025, EMBRACE (via LIANA), Guide to Pharmacology (via LIANA), ICELLNET v2, LIANA consensus, LRdb, NicheNet v1, NicheNet v2, OmniPath ligrecextra, Ramilowski 2015, connectomeDB2020, iTALK; EPGN signalling; cell-cell contact; Signaling by Epidermal growth factor; ligand-receptor; Growth factor: EGFR family; secreted ligand; literature supported; stimulation; PMID 27298358, 28988771, 20513444
- ERBB4 (Receptor tyrosine-protein kinase erbB-4): listed by NicheNet v1, NicheNet v2; predicted
- IGSF11 (Immunoglobulin superfamily member 11): listed by NicheNet v2